Relations of Homo sapiens MIR5580 in Comparative Toxicogenomics Database, through Pathway Commons

MIR5580 is affected by sodium arsenite [PMID 34032870].